Caption: Decreased cellular cholesterol by DHCR24 knockdown contributes to astrocytic tau pathology in C8D1A cells. DHCR24 knockdown in C8D1a astrocytes leads to inhibition of cholesterol synthesis and deficiency of cholesterol in the plasma membrane. Meanwhile, reduced membrane cholesterol decreases the cavin-1 expression level, resulting in the disruption of caveolae. Moreover, the impairment of caveolae construction leads to the altered nanoclustering of Ras that locates in this platform and causes its overactivation, then the MAPK/ERK signaling pathway is activated. Eventually, activated ERK1/2 promotes tau hyperphosphorylation
Paper: DHCR24 Knockdown Induces Tau Hyperphosphorylation at Thr181, Ser199, Ser262, and Ser396 Sites via Activation of the Lipid Raft-Dependent Ras/MEK/ERK Signaling Pathway in C8D1A Astrocytes. Meiting Mai, et al. Mol Neurobiol. 2022;59(9):5856-5873. PMC9395500, F7
Pathway figure: DHCR24 Knockdown Induces Tau Hyperphosphorylation at Thr181, Ser199, Ser262, and Ser396 Sites via Activation of the Lipid Raft-Dependent Ras/MEK/ERK Signaling Pathway in C8D1A Astrocytes
